Reaction catalysed:
- (2S)-3-(4-hydroxyphenyl)-2-isocyanopropanoate + 2-oxoglutarate + O2 + H(+) = 4-[(E)-2-isocyanoethenyl]phenol + succinate + 2 CO2 + H2O
Rhea reactions: (2S)-3-(4-hydroxyphenyl)-2-isocyanopropanoate + 2-oxoglutarate + O2 + H(+) = 4-[(E)-2-isocyanoethenyl]phenol + succinate + 2 CO2 + H2O (RHEA:56692)
Cofactors recorded on its proteins: Fe(2+) (1)

Swiss-Prot proteins (1 in 1 organisms):
- Xenorhabdus nematophila (strain ATCC 19061 / DSM 3370 / CCUG 14189 / LMG 1036 / NCIMB 9965 / AN6): pvcB (D3V9Q5)

This is EC 1.14.20.10, tyrosine isonitrile desaturase/decarboxylase.
Class: Oxidoreductases (EC 1.-.-.-) > Acting on paired donors, with incorporation or reduction of molecular oxygen. The oxygen incorporated need not be derived from O2 (EC 1.14.-.-) > With 2-oxoglutarate as one donor, and the other dehydrogenated (EC 1.14.20.-)
Comments:
- The enzyme, characterized from the bacterium Xenorhabdus nematophila, is involved in rhabduscin biosynthesis.
- The enzyme is a member of the Fe(2+), 2-oxoglutarate-dependent oxygenases.
- It is similar to EC 1.14.20.9; however, the latter does not catalyze a decarboxylation of the substrate.
